A compound

## Properties
* Formula: C40H54O4
* Exact mass: 598.4022
* Mol weight: 598.85

## Reactions
* Myxol <=> this compound (R07549)
* this compound <=> 4-Hydroxymyxol (R07551)

## Classification
* Lipids > PR  Prenol lipids > PR01 Isoprenoids > PR0107 C40 isoprenoids (tetraterpenes)

This compound is 4-Ketomyxol.
KEGG compound C15928

## Cross-references
* PubChem: 47205246
* ChEBI: 80184
* LIPIDMAPS: LMPR01070103
* KNApSAcK: C00023026
* NIKKAJI: J2.796.960G
